Gluconeogenesis
Organism: Homo sapiens
Source: UniProt keyword, keyword

Members (11):
FBP1, FBP2, G6PC1, G6PC2, G6PC3, GPI, PC, PCK1, PCK2, SDS, TPI1